PDE1B (Homo sapiens): relations recorded in Recon X
Pathway Commons derived these pairs by rule from the database's reactions. Any PMIDs belong to those reactions, and may not test the pair.

PDE1B catalyses a step that follows the step catalysed by ADCY1 [PMID 1427768, 1677768, 2001286, 2114169, 3104109, 6328915 and 60 more]; ADCY10 [PMID 1427768, 1677768, 2001286, 2114169, 3104109, 6328915 and 60 more]; ADCY3 [PMID 1427768, 1677768, 2001286, 2114169, 3104109, 6328915 and 61 more]; ADCY4 [PMID 1427768, 1677768, 2001286, 2114169, 3104109, 6328915 and 60 more]; ADCY5 [PMID 1427768, 1677768, 2001286, 2114169, 3104109, 6328915 and 60 more]; ADCY6 [PMID 1427768, 1677768, 2001286, 2114169, 3104109, 6328915 and 60 more]; ADCY7 [PMID 1427768, 1677768, 2001286, 2114169, 3104109, 6328915 and 60 more]; ADCY9 [PMID 1427768, 1677768, 2001286, 2114169, 3104109, 6328915 and 60 more]; GUCY1A1 [PMID 1352257, 1356371, 7601467, 7761400, 7777544, 7954658 and 31 more]; GUCY1A2 [PMID 1352257, 1356371, 7601467, 7761400, 7777544, 7954658 and 31 more]; GUCY1B1 [PMID 1352257, 1356371, 7601467, 7761400, 7777544, 7954658 and 31 more]; GUCY1B2 [PMID 1352257, 1356371, 7601467, 7761400, 7777544, 7954658 and 31 more]; GUCY2C [PMID 1352257, 7601467, 7761400, 7777544, 7954658, 8786098 and 24 more]; GUCY2D [PMID 1352257, 1356371, 7601467, 7761400, 7777544, 7954658 and 31 more]; GUCY2F [PMID 1352257, 1356371, 7601467, 7761400, 7777544, 7954658 and 31 more]; NPR1 [PMID 1352257, 7601467, 7761400, 7777544, 7954658, 8786098 and 24 more].
PDE1B catalyses a step that precedes the step catalysed by AACS [PMID 8884271, 9210593, 9419816, 10725373, 10872825, 10906126 and 14 more]; ACSL1 [PMID 8884271, 9210593, 9419816, 10725373, 10872825, 10906126 and 14 more]; ACSL3 [PMID 8884271, 9210593, 9419816, 10725373, 10872825, 10906126 and 14 more]; ACSL4 [PMID 8884271, 9210593, 9419816, 10725373, 10872825, 10906126 and 14 more]; AK1 [PMID 8884271, 9210593, 9419816, 10725373, 10872825, 10906126 and 13 more]; AK5 [PMID 8884271, 9210593, 9419816, 9434148, 10725373, 10872825 and 14 more]; AK7 [PMID 8884271, 9210593, 9419816, 10725373, 10872825, 10906126 and 13 more]; AKR1A1 [PMID 8786098, 8884271, 9210593, 9419816, 9624146, 9716380 and 12 more]; AKR1B1 [PMID 8786098, 8884271, 9210593, 9419816, 9624146, 9716380 and 12 more]; ALDH1A3 [PMID 8884271, 9210593, 9419816, 10725373, 10872825, 10906126 and 15 more]; ALDH3A1 [PMID 8884271, 9210593, 9419816, 10725373, 10872825, 10906126 and 15 more]; ALDH3B1 [PMID 8884271, 9210593, 9419816, 10725373, 10872825, 10906126 and 15 more]; ALDH3B2 [PMID 8884271, 9210593, 9419816, 10725373, 10872825, 10906126 and 15 more]; AMPD1 [PMID 1400401, 1429593, 2345176, 8562305, 8884271, 9102399 and 26 more]; AMPD2 [PMID 1400401, 1429593, 2345176, 8562305, 8884271, 9102399 and 26 more]; AMPD3 [PMID 1400401, 1429593, 2345176, 8562305, 8884271, 9102399 and 26 more]; BAAT [PMID 8884271, 9210593, 9419816, 10725373, 10872825, 10906126 and 14 more]; FASN [PMID 8884271, 9210593, 9419816, 9759482, 10725373, 10872825 and 16 more]; GMPR [PMID 218932, 8188226, 8557689, 8786098, 8884271, 9210593 and 16 more]; GMPR2 [PMID 218932, 8188226, 8557689, 8786098, 8884271, 9210593 and 16 more]; GPD2 [PMID 1924964, 2009071, 2884217, 7341659, 8884271, 9210593 and 18 more]; GUK1 [PMID 8786098, 8884271, 9210593, 9419816, 9624146, 9716380 and 10 more]; LEFTY1 [PMID 438652, 6173037, 8884271, 9210593, 9419816, 10725373 and 18 more]; NT5C2 [PMID 8450671, 8786098, 8884271, 9210593, 9419816, 9624146 and 20 more]; OXSM [PMID 8884271, 9210593, 9419816, 9759482, 10725373, 10872825 and 16 more].
PDE1B catalyses a step that precedes the step catalysed by PRPS1 [PMID 8884271, 9210593, 9419816, 10725373, 10872825, 10906126 and 13 more]; PRPS2 [PMID 8884271, 9210593, 9419816, 10725373, 10872825, 10906126 and 13 more]; PYCR1 [PMID 438652, 6173037, 8884271, 9210593, 9419816, 10725373 and 18 more]; PYCR2 [PMID 438652, 6173037, 8884271, 9210593, 9419816, 10725373 and 18 more]; PYCR3 [PMID 438652, 6173037, 8884271, 9210593, 9419816, 10725373 and 18 more]; SLC27A2 [PMID 8884271, 9210593, 9419816, 10725373, 10872825, 10906126 and 13 more].
PDE1B controls consumption of 3',5'-cyclic AMP(1-) [PMID 8562305, 8884271, 9102399, 9210593, 9371714, 9419816 and 22 more]; 3',5'-cyclic GMP(1-) [PMID 8786098, 8884271, 9210593, 9419816, 9624146, 9716380 and 10 more].
PDE1B controls production of adenosine 5'-monophosphate [PMID 8884271, 9210593, 9419816, 10725373, 10872825, 10906126 and 13 more]; guanosine 5'-monophosphate(2-) [PMID 8557689, 8786098, 8884271, 9210593, 9419816, 9624146 and 12 more].